EC 3.1.1.1: carboxylesterase (BRENDA) (part 6 of 22)
Reaction: a carboxylic ester + H2O = an alcohol + a carboxylate

Kulakova, L.; Galkin, A.; Nakayama, T.; Nishino, T.; Esaki, N. Cold-active esterase from Psychrobacter sp. Ant300: gene cloning, characterization, and the effects of Gly->Pro substitution near the active site on its catalytic activity and stability (2004), Biochim. Biophys. Acta, 1696, 59-65.
Organisms: Psychrobacter sp., Psychrobacter sp. Ant300
Substrates and products: 4-nitrophenyl butanoate + H2O -> 4-nitrophenol + butanoate [Psychrobacter sp., Psychrobacter sp. Ant300]; 4-nitrophenyl hexanoate + H2O -> 4-nitrophenol + hexanoate [Psychrobacter sp., Psychrobacter sp. Ant300]; 4-nitrophenyl octanoate + H2O -> 4-nitrophenol + octanoate [Psychrobacter sp., Psychrobacter sp. Ant300]; 4-nitrophenyl valerate + H2O -> 4-nitrophenol + valerate [Psychrobacter sp., Psychrobacter sp. Ant300]
KM: 0.04 mM for 4-nitrophenyl octanoate (wild-type, pH 8.0, 25°C) [Psychrobacter sp.]; 0.07 mM for 4-nitrophenyl hexanoate (wild-type, pH 8.0, 25°C) [Psychrobacter sp.]; 0.19 mM for 4-nitrophenyl valerate (wild-type, pH 8.0, 25°C) [Psychrobacter sp.]; 0.25 mM for 4-nitrophenyl hexanoate (mutant G244P, pH 8.0, 25°C) [Psychrobacter sp.]; 0.28 mM for 4-nitrophenyl butanoate (wild-type, pH 8.0, 25°C) [Psychrobacter sp.]; 0.33 mM for 4-nitrophenyl valerate (mutant G244P, pH 8.0, 25°C) [Psychrobacter sp.]; 0.42 mM for 4-nitrophenyl butanoate (mutant G244P, pH 8.0, 25°C) [Psychrobacter sp.]
kcat: 19 s-1 for 4-nitrophenyl hexanoate (mutant G244P, pH 8.0, 25°C) [Psychrobacter sp.]; 24 s-1 for 4-nitrophenyl octanoate (wild-type, pH 8.0, 25°C) [Psychrobacter sp.]; 58 s-1 for 4-nitrophenyl hexanoate (wild-type, pH 8.0, 25°C) [Psychrobacter sp.]; 74 s-1 for 4-nitrophenyl valerate (mutant G244P, pH 8.0, 25°C) [Psychrobacter sp.]; 110 s-1 for 4-nitrophenyl butanoate (wild-type, pH 8.0, 25°C) [Psychrobacter sp.]; 110 s-1 for 4-nitrophenyl valerate (wild-type, pH 8.0, 25°C) [Psychrobacter sp.]; 110 s-1 for 4-nitrophenyl butanoate (mutant G244P, pH 8.0, 25°C) [Psychrobacter sp.]
Variants: G244P (significant increase in thermostability at 40°C, shift of acyl-chain preference towards higher preference for short-chain fqtty acid esters) [Psychrobacter sp.]
Thermal stability: 40 °C (pH 7.9, wild-type, half-life 16 min, mutant G244P, half-life 11.6 h) [Psychrobacter sp.]

Stocker, P.; Yousfi, M.; Djerridane, O.; Perrier, J.; Amziani, R.; El Boustani, S.; Moulin, A. Effect of flavonoids from various Mediterranean plants on enzymatic activity of intestinal carboxylesterase (2004), Biochimie, 86, 919-925.
Organisms: Rattus norvegicus, Sus scrofa
Substrates and products: 4-nitrophenyl acetate + H2O -> 4-nitrophenol + acetate [Rattus norvegicus, Sus scrofa]; methyl butanoate + H2O -> methanol + butanoate [Rattus norvegicus, Sus scrofa]; tributyrin + H2O -> ? [Rattus norvegicus, Sus scrofa]
Inhibitors (-): polyphenol extracts from Arenaria serpyllifolia (competitive) [Rattus norvegicus, Sus scrofa]; polyphenol extracts from Rhamnus alaternus (non competitive) [Rattus norvegicus, Sus scrofa]; polyphenol extracts from Thapsia gargantica (competitive) [Rattus norvegicus, Sus scrofa]
Ki: 0.008 mM for polyphenol extracts from Arenaria serpyllifolia (pH 7.4, 37°C) [Sus scrofa]; 0.012 mM for polyphenol extracts from Thapsia gargantica (pH 7.4, 37°C) [Sus scrofa]; 0.015 mM for polyphenol extracts from Arenaria serpyllifolia (pH 7.4, 37°C) [Rattus norvegicus]; 0.017 mM for polyphenol extracts from Thapsia gargantica (pH 7.4, 37°C) [Rattus norvegicus]; 0.024 mM for polyphenol extracts from Rhamnus alaternus (pH 7.4, 37°C) [Sus scrofa]; 0.034 mM for polyphenol extracts from Rhamnus alaternus (pH 7.4, 37°C) [Rattus norvegicus]
Source tissue: intestine [Rattus norvegicus, Sus scrofa]

Mnisi, S.M.; Louw, M.E.; Theron, J. Cloning and characterization of a carboxylesterase from Bacillus coagulans 81-11 (2005), Curr. Microbiol., 50, 196-201.
Organisms: Weizmannia coagulans, Weizmannia coagulans 81-11
Substrates and products: 4-nitrophenyl butanoate + H2O -> 4-nitrophenol + butanoate [Weizmannia coagulans, Weizmannia coagulans 81-11]; 4-nitrophenyl caproate + H2O -> 4-nitrophenol + caproate (82% of the activity with 4-nitrophenyl butanoate) [Weizmannia coagulans, Weizmannia coagulans 81-11]; 4-nitrophenyl propionate + H2O -> 4-nitrophenol + propionate (product: 77% of the activity with 4-nitrophenyl butanoate) [Weizmannia coagulans, Weizmannia coagulans 81-11]
Subunits: x * 27528, calculated [Weizmannia coagulans]
Molecular weight: 27528 Da (x * 27528, calculated) [Weizmannia coagulans]
pH optimum: 8 [Weizmannia coagulans]
pH range: 7-9 (more than 80% of maximum activity within this range) [Weizmannia coagulans]
Temperature optimum: 50 °C [Weizmannia coagulans]
Temperature range: 40-55 °C (more than 90% of maximum activity within this range) [Weizmannia coagulans]
pI: 9.2 (calculated) [Weizmannia coagulans]
Thermal stability: 60 °C (3 h, 35% loss of activity) [Weizmannia coagulans]; 65 °C (30 min, almost complete loss of activity) [Weizmannia coagulans]
Names used: EstC1 [Weizmannia coagulans]

Sanghani, S.P.; Quinney, S.K.; Fredenburg, T.B.; Davis, W.I.; Murry, D.J.; Bosron, W.F. Hydrolysis of irinotecan and its oxidative metabolites, 7-ethyl-10-[4-N-(5-aminopentanoic acid)-1-piperidino] carbonyloxycamptothecin and 7-ethyl-10-[4-(1-piperidino)-1-amino]-carbonyloxycamptothecin, by human carboxylesterases CES1A1, CES2, and a newly expressed carboxylesterase isoenzyme, CES3 (2004), Drug Metab. Dispos., 32, 505-511.
Organisms: Homo sapiens
Protein: isoform CES3, expression in baculoviral system; isoforms CES1A1, CES2
Substrates and products: 7-ethyl-10-(4-(1-piperidino)-1-amino)carbonyloxycampothecin + H2O -> 7-ethyl-10-hydroxycampothecin + 4-aminopiperidine-1-carboxylic acid (i.e. NPC); 7-ethyl-10-(4-(1-piperidino)-1-piperidino)carbonyloxycampothecin + H2O -> 7-ethyl-10-hydroxycampothecin + 1,4'-bipiperidine-1'-carboxylic acid (i.e. irinotecan, CPT-11); 7-ethyl-10-(4-N-(5-aminopentanoic acid)-1-piperidino)carbonyloxycampothecin + H2O -> 7-ethyl-10-hydroxycampothecin + 4-((4-carboxybutyl)amino)piperidine-1-carboxylic acid (i.e. APC)
KM: 0.001 mM for 7-ethyl-10-(4-(1-piperidino)-1-piperidino)carbonyloxycampothecin (pH 7.0, 37°C, isoform CES2); 0.0032 mM for 7-ethyl-10-(4-(1-piperidino)-1-amino)carbonyloxycampothecin (pH 7.0, 37°C, isoform CES2); 0.039 mM for 7-ethyl-10-(4-(1-piperidino)-1-piperidino)carbonyloxycampothecin (pH 7.0, 37°C, isoform CES1A1); 0.08 mM for 7-ethyl-10-(4-(1-piperidino)-1-amino)carbonyloxycampothecin (pH 7.0, 37°C, isoform CES1A1); 0.137 mM for 7-ethyl-10-(4-(1-piperidino)-1-piperidino)carbonyloxycampothecin (pH 7.0, 37°C); 0.27 mM for 7-ethyl-10-(4-N-(5-aminopentanoic acid)-1-piperidino)carbonyloxycampothecin (pH 7.0, 37°C, isoform CES2); 0.46 mM for 7-ethyl-10-(4-(1-piperidino)-1-amino)carbonyloxycampothecin (pH 7.0, 37°C)
kcat: 0.000003 s-1 for 7-ethyl-10-(4-(1-piperidino)-1-amino)carbonyloxycampothecin (pH 7.0, 37°C, isoform CES1A1); 0.000015 s-1 for 7-ethyl-10-(4-(1-piperidino)-1-piperidino)carbonyloxycampothecin (pH 7.0, 37°C); 0.00008 s-1 for 7-ethyl-10-(4-(1-piperidino)-1-piperidino)carbonyloxycampothecin (pH 7.0, 37°C, isoform CES1A1); 0.00027 s-1 for 7-ethyl-10-(4-(1-piperidino)-1-amino)carbonyloxycampothecin (pH 7.0, 37°C, isoform CES2); 0.00041 s-1 for 7-ethyl-10-(4-N-(5-aminopentanoic acid)-1-piperidino)carbonyloxycampothecin (pH 7.0, 37°C, isoform CES2); 0.004 s-1 for 7-ethyl-10-(4-(1-piperidino)-1-amino)carbonyloxycampothecin (pH 7.0, 37°C); 0.017 s-1 for 7-ethyl-10-(4-(1-piperidino)-1-piperidino)carbonyloxycampothecin (pH 7.0, 37°C, isoform CES2)
Specific activity: 5.8 µmol/min/mg (pH 7.0, 37°C); 6.6 µmol/min/mg (pH 7.0, 37°C, isoform CES1A1); 120 µmol/min/mg (pH 7.0, 37°C, isoform CES2)
Source tissue: liver
Subunits: x * 60000, SDS-PAGE
Molecular weight: 60000 Da (x * 60000, SDS-PAGE)

Zhang, J.L.; Qiao, C.L.; Lan, W.S. Detoxification of organophosphorus compounds by recombinant carboxylesterase from an insecticide-resistant mosquito and oxime-induced amplification of enzyme activity (2004), Environ. Toxicol., 19, 154-159.
Organisms: Culex sp.
Protein: mosquito
Inhibitors (-): chlorpyrifos (presence of diacetylmonoxime protects); paraoxon (presence of diacetylmonoxime protects)
Renaturation: reactivation of paraoxon-inhibitied enzyme by diacetylmonoxime with rate constant of 0.92 per h
Application: degradation (use of enzyme in presence of oxime for detoxification of organophosphorous compounds)
Names used: carboxylesterase B1

Zhang, J.L.; Qiao, C.L.; Lan, W.S. Purification and some characteristics of recombinant insecticide-resistant mosquito carboxylesterase B1 expressed in Escherichia coli (2005), Enzyme Microb. Technol., 36, 648-653.
Organisms: Culex sp.
Protein: mosquito, isoform B1, expressed in Escherichia coli
Substrates and products: beta-naphthyl acetate + H2O -> beta-naphthol + acetate; malathion + H2O -> ?
Inhibitors (-): parathion (diacetylmonoxime protects)
KM: 39.3 mM for malathion (pH 7.0, 37°C)
Subunits: x * 62000, SDS-PAGE
Molecular weight: 62000 Da (x * 62000, SDS-PAGE)

Vakhlu, J.; Johri, S.; Verma, V.; Koul, S.; Parshad, R.; Taneja, S.C.; Qazi, G.N. Purification and properties of enantioselective ester hydrolase from a strain of Trichosporon species (DSMZ 11829) (2005), Enzyme Microb. Technol., 37, 330-339.
Organisms: Trichosporon sp.
Protein: strain DSMZ 11829
Substrates and products: 1-chloro-3-(1-naphthyloxy)-2-propanol acylester + H2O -> (R)-1-chloro-3-(1-naphthyloxy)-2-propanol + carboxylic acid (product: high stereoselectivity); 6-methoxy-alpha-methyl-2-naphthaleneacetic acid methyl ester -> (S)-naproxen + methanol (i.e. naproxen methyl ester; product: high stereoselectivity)
Inhibitors (-): Ag+; Fe2+; Fe3+; Hg2+; not inhibitory: phenylmethylsulfonylfluoride, EDTA, Triton X-100, 2-mercaptoethanol; sodium dodecylsulfate (0.1%, complete inhibition)
Specific activity: 831 µmol/min/mg (pH 6.8, 37°C)
Post-translational modification: glycoprotein
Subunits: x * 40000, SDS-PAGE; N-terminal amino acid sequence
Molecular weight: 40000 Da (x * 40000, SDS-PAGE)
pH optimum: 8
Temperature optimum: 30 °C
pI: 4.1 (isoelectric focusing)
Stability: 2 mM dithiothreitol stabilizes

Canaan, S.; Maurin, D.; Chahinian, H.; Pouilly, B.; Durousseau, C.; Frassinetti, F.; Scappuccini-Calvo, L.; Cambillau, C.; Bourne, Y. Expression and characterization of the protein Rv1399c from Mycobacterium tuberculosis. A novel carboxyl esterase structurally related to the HSL family (2004), Eur. J. Biochem., 271, 3953-3961.
Organisms: Mycobacterium tuberculosis
Protein: protein Rv1399c, overexpressed in Escherichia coli
Reaction and mechanism: a carboxylic ester + H2O = an alcohol + a carboxylate (catalytic triad consists of S162, H290, and D260 and is located at the bottom of a solvent accessible pocket. The guanidine moiety close to H290 confers a low pH shift of the catalytic His molecule)
Substrates and products: triacetin + H2O -> ?; tributyrin + H2O -> ?; tripropionin + H2O -> ?; vinyl acetate + H2O -> vinyl alcohol + acetate; vinyl butanoate + H2O -> vinyl alcohol + butanoate; vinyl propionate + H2O -> vinyl alcohol + propionate
Inhibitors (-): diethyl 4-nitrophenyl phosphate (i.e. E600, strong inhibitor)
Ki: 0.000003 mM for diethyl 4-nitrophenyl phosphate (pH 7.0, 25°C)
Specific activity: 184 µmol/min/mg (substrate triacetin, pH 7.0, 25°C); 456 µmol/min/mg (substrate tributyrine, pH 7.0, 25°C); 610 µmol/min/mg (substrate vinyl acetate, pH 7.0, 25°C); 1123 µmol/min/mg (substrate vinyl butanoate, pH 7.0, 25°C); 1350 µmol/min/mg (substrate tripropionin, pH 7.0, 25°C); 1618 µmol/min/mg (substrate vinyl propionate, pH 7.0, 25°C)
Subunits: x * 31700, calculated
Molecular weight: 31700 Da (x * 31700, calculated)
pH optimum: 7-9 (broad)
Temperature optimum: 45 °C
pI: 4.53 (calculated)
Thermal stability: 60 °C (no enzymic activity above)

Ewis, H.E.; Abdelal, A.T.; Lu, C.D. Molecular cloning and characterization of two thermostable carboxyl esterases from Geobacillus stearothermophilus (2004), Gene, 329, 187-195.
Organisms: Geobacillus stearothermophilus
Protein: isoforms Est30, Est55
Substrates and products: 4-nitrophenyl acetate + H2O -> 4-nitrophenol + acetate (Est55, 30% of the activity with 4-nitrophenyl butanoate, Est30, 20% of the activity with 4-nitrophenyl caproate); 4-nitrophenyl butanoate + H2O -> 4-nitrophenol + butanoate (Est30, 65% of the activity with 4-nitrophenyl caproate); 4-nitrophenyl caprate + H2O -> 4-nitrophenol + capric acid (Est55, 1.6% of the activity with 4-nitrophenyl butanoate, Est30, 32% of the activity with 4-nitrophenyl caproate); 4-nitrophenyl caproate + H2O -> 4-nitrophenol + caproate (Est55, 97% of the activity with 4-nitrophenyl butanoate, activation energy 35.7 kJ/mol. Est30, activation energy 101.9 kJ/mol); 4-nitrophenyl caprylate + H2O -> 4-nitrophenol + caprylate (Est55, 13% of the activity with 4-nitrophenyl butanoate, Est30, 50% of the activity with 4-nitrophenyl caproate); 4-nitrophenyl hexanoate + H2O -> 4-nitrophenol + hexanoate; 4-nitrophenyl laurate + H2O -> 4-nitrophenol + lauric acid (Est55, 0.6% of the activity with 4-nitrophenyl butanoate, Est30, 12% of the activity with 4-nitrophenyl caproate); 4-nitrophenyl propanoate + H2O -> 4-nitrophenol + propanoate (Est55, 50% of the activity with 4-nitrophenyl butanoate, Est30, 45% of the activity with 4-nitrophenyl caproate)
Activators (+): 2-mercaptoethanol (1 mM, Est55, 33% stimulation, Est30, 7% stimulation); dithiothreitol (1 mM, Est55, 45% stimulation, Est30, 719% stimulation)
KM: 0.0005 mM for p-nitrophenyl caproate (Est55, pH 8.5, 60°C); 0.0022 mM for p-nitrophenyl caproate (Est30, pH 8.5, 60°C)
kcat: 38 s-1 for p-nitrophenyl caproate (Est30, pH 8.5, 60°C); 39760 s-1 for p-nitrophenyl caproate (Est55, pH 8.5, 60°C)
Subunits: dimer (Est30, 2 * 28338, calculated); monomer (Est55, 1 * 54867, calculated)
Molecular weight: 28338 Da (Est30, 2 * 28338, calculated); 46000 Da (Est55, gel filtration); 54867 Da (Est55, 1 * 54867, calculated); 55000 Da (Est30, gel filtration)
pH optimum: 8-9 (broad, Est55); 9 (Est30)
Temperature optimum: 60 °C (Est55)
Thermal stability: 60 °C (stable for more than 2 h, Est55 and Est30); 70 °C (Est55, half-life 40 min, Est30, half-life 180 min)
Names used: Est30; Est55

Heidari, R.; Devonshire, A.L.; Campbell, B.E.; Dorrian, S.J.; Oakeshott, J.G.; Russell, R.J. Hydrolysis of pyrethroids by carboxylesterases from Lucilia cuprina and Drosophila melanogaster with active sites modified by in vitro mutagenesis (2005), Insect Biochem. Mol. Biol., 35, 597-609.
Organisms: Drosophila melanogaster, Lucilia cuprina
Protein: expression in baculoviral system [Drosophila melanogaster, Lucilia cuprina]
Substrates and products: 3-phenoxybenzyl (1R,3R)-3-(2,2-dibromovinyl)-2,2-dimethylcyclopropanecarboxylate + H2O -> (1R,3R)-3-(2,2-dibromovinyl)-2,2-dimethylcyclopropanecarboxylic acid + (3-phenoxyphenyl)methanol (i.e. 1R-cis-NRDC157) [Drosophila melanogaster, Lucilia cuprina]; 3-phenoxybenzyl (1R,3S)-3-(2,2-dichlorovinyl)-2,2-dimethylcyclopropanecarboxylate + H2O -> (1R,3S)-3-(2,2-dichlorovinyl)-2,2-dimethylcyclopropanecarboxylic acid + (3-phenoxyphenyl)methanol (i.e. 1R-trans-permethrin, strong chiral preference for the 1S over the 1R isomers of permethrin) [Drosophila melanogaster, Lucilia cuprina]; 3-phenoxybenzyl (1S,3R)-3-(2,2-dichlorovinyl)-2,2-dimethylcyclopropanecarboxylate + H2O -> (1S,3R)-3-(2,2-dichlorovinyl)-2,2-dimethylcyclopropanecarboxylic acid + (3-phenoxyphenyl)methanol (i.e. 1S-trans-permethrin, strong chiral preference for the 1S over the 1R isomers of permethrin) [Drosophila melanogaster, Lucilia cuprina]; 3-phenoxybenzyl (1S,3S)-3-(2,2-dibromovinyl)-2,2-dimethylcyclopropanecarboxylate + H2O -> (1S,3S)-3-(2,2-dibromovinyl)-2,2-dimethylcyclopropanecarboxylic acid + (3-phenoxyphenyl)methanol (i.e. 1S-cis-NRDC157) [Drosophila melanogaster, Lucilia cuprina]
Variants: E217M (mutant in anionic site, p1 subsite, pyrethroid hydrolysis similar to wild-type) [Lucilia cuprina]; F309L (mutant in acyl pocket p2 subsite, marked increase in pyrethroid hydrolysis both for cis-substrate, strong increase for trans-substrate) [Lucilia cuprina]; F354L (mutant in anionic site, p1 subsite, pyrethroid hydrolysis similar to wild-type) [Lucilia cuprina]; F354W (mutant in anionic site, p1 subsite, marked increase in pyrethroid hydrolysis both for cis- and trans-substrate) [Lucilia cuprina]; G137D (mutant in oxyanion hole, marked decrease in pyrethroid hydrolysis) [Lucilia cuprina]; G137D (strong decrease in pyrethroid hydrolysis) [Drosophila melanogaster]; G137E (mutant in oxyanion hole, strong decrease in pyrethroid hydrolysis) [Lucilia cuprina]; G137H (mutant in oxyanion hole, marked decrease in pyrethroid hydrolysis) [Lucilia cuprina]; G137R (mutant in oxyanion hole, pyrethroid hydrolysis similar to wild-type) [Lucilia cuprina]; W251A (mutant in acyl pocket p2 subsite, marked increase in pyrethroid hydrolysis both for cis- and trans-substrate) [Lucilia cuprina]; W251G (mutant in acyl pocket p2 subsite, marked increase in pyrethroid hydrolysis both for cis- and trans-substrate) [Lucilia cuprina]; W251L (marked increase in pyrethroid hydrolysis, trans:cis ratio for preference of substrate is 2:1 compared to 24:1 in wild-type) [Drosophila melanogaster]; W251L (mutant in acyl pocket p2 subsite, strong increase in pyrethroid hydrolysis both for cis- and trans-substrate. Trans:cis ratio for preference of substrate is 2:1 compared to 27:1 in wild-type) [Lucilia cuprina]; W251L/F309L (mutant in acyl pocket p2 subsite, marked increase in pyrethroid hydrolysis both for cis- and trans-substrate. Trans:cis ratio for preference of substrate is 2:1 compared to 27:1 in wild-type) [Lucilia cuprina]; W251L/G137D (mutant in acyl pocket p2 subsite, marked increase in pyrethroid hydrolysis both for cis- and trans-substrate. Trans:cis ratio for preference of substrate is 2:1 compared to 27:1 in wild-type) [Lucilia cuprina]; W251L/P250S (mutant in acyl pocket p2 subsite, marked increase in pyrethroid hydrolysis both for cis- and trans-substrate. Trans:cis ratio for preference of substrate is 3:1 compared to 27:1 in wild-type) [Lucilia cuprina]; W251S (mutant in acyl pocket p2 subsite, marked increase in pyrethroid hydrolysis both for cis- and trans-substrate) [Lucilia cuprina]; W251T (mutant in acyl pocket p2 subsite, marked increase in pyrethroid hydrolysis both for cis- and trans-substrate) [Lucilia cuprina]; Y148F (mutant in anionic site, p1 subsite, marked increase in pyrethroid hydrolysis both for cis- and trans-substrate) [Lucilia cuprina]; Y148F/G137D (marked decrease in pyrethroid hydrolysis, trans:cis ratio for preference of substrate is 87:1 compared to 24:1 in wild-type) [Lucilia cuprina]

Wu, P.C.; Liu, Y.H.; Wang, Z.Y.; Zhang, X.Y.; Li, H.; Liang, W.Q.; Luo, N.; Hu, J.M.; Lu, J.Q.; Luan, T.G.; Cao, L.X. Molecular cloning, purification, and biochemical characterization of a novel pyrethroid-hydrolyzing esterase from Klebsiella sp. strain ZD112 (2006), J. Agric. Food Chem., 54, 836-842.
Organisms: Klebsiella sp., Klebsiella sp. ZD112
Protein: estP (Q52NW7) (estP (Q52NW7): strain ZD112) [Klebsiella sp.]; estP (Q52NW7) [Klebsiella sp. ZD112]
Substrates and products: 4-nitrophenyl acetate + H2O -> 4-nitrophenol + acetate [Klebsiella sp., Klebsiella sp. ZD112]; 4-nitrophenyl butanoate + H2O -> 4-nitrophenol + butanoate [Klebsiella sp.]; 4-nitrophenyl butyrate + H2O -> 4-nitrophenol + butyrate [Klebsiella sp., Klebsiella sp. ZD112]; 4-nitrophenyl caproate + H2O -> 4-nitrophenol + caproate [Klebsiella sp.]; 4-nitrophenyl caprylate + H2O -> 4-nitrophenol + caprylate [Klebsiella sp.]; 4-nitrophenyl dodecanoate + H2O -> 4-nitrophenol + dodecanoate (medium-chain 4-nitrophenyl esters are the preferred substrates, whereas 4-nitrophenyl esters of longer chain fatty acids are poor substrates) [Klebsiella sp.]; 4-nitrophenyl hexanoate + H2O -> 4-nitrophenol + hexanoate (medium-chain 4-nitrophenyl esters are the preferred substrates, whereas 4-nitrophenyl esters of longer chain fatty acids are poor substrates) [Klebsiella sp.]; 4-nitrophenyl laurate + H2O -> 4-nitrophenol + laurate [Klebsiella sp.]; 4-nitrophenyl octanoate + H2O -> 4-nitrophenol + octanoate (medium-chain 4-nitrophenyl esters are the preferred substrates, whereas 4-nitrophenyl esters of longer chain fatty acids are poor substrates) [Klebsiella sp.]; 4-nitrophenyl propanoate + H2O -> 4-nitrophenol + propanoate [Klebsiella sp.]; 4-nitrophenyl propionate + H2O -> 4-nitrophenol + propionate [Klebsiella sp., Klebsiella sp. ZD112]; cis-permethrin + H2O -> ? [Klebsiella sp.]; cypermethrin + H2O -> ? [Klebsiella sp.]; deltamethrin + H2O -> 3-phenoxybenzaldehyde + (1R,3R)-3-(2,2-dibromoethenyl)-2,2-dimethylcyclopropanecarboxylate + cyanide [Klebsiella sp.]; fenvalerate + H2O -> ? [Klebsiella sp.]; malathion + H2O -> ? [Klebsiella sp.]; no substrate: 4-nitrophenyl myristate, 4-nitrophenol + palmitate [Klebsiella sp., Klebsiella sp. ZD112]; no activity with 4-nitrophenyl myristate and 4-nitrophenyl palmitate [Klebsiella sp., Klebsiella sp. ZD112]; trans-permethrin + H2O -> ? [Klebsiella sp.]
Inhibitors (-): Ag+ (0.5 mM, complete inhibition; strong) [Klebsiella sp.]; Hg2+ (0.5 mM, complete inhibition; strong) [Klebsiella sp.]; 1 mM EDTA or 1 mM phenanthroline show little effect on activity [Klebsiella sp.]; p-chloromercuribenzoate (0.1 mM, strong inhibition; strong) [Klebsiella sp.]
KM: 0.00011 mM for trans-permethrin (pH 7.0, 30°C) [Klebsiella sp.]; 0.00016 mM for cis-permethrin (pH 7.0, 30°C) [Klebsiella sp.]; 0.00021 mM for cypermethrin (pH 7.0, 30°C) [Klebsiella sp.]; 0.00087 mM for malathion (pH 7.0, 30°C) [Klebsiella sp.]; 0.00091 mM for fenvalerate (pH 7.0, 30°C) [Klebsiella sp.]; 0.00123 mM for deltamethrin (pH 7.0, 30°C) [Klebsiella sp.]; 0.037 mM for 4-nitrophenyl hexanoate (pH 7.0, 30°C) [Klebsiella sp.]; 0.037 mM for 4-nitrophenyl caproate (pH 7.0, 30°C) [Klebsiella sp.]; 0.068 mM for 4-nitrophenyl octanoate (pH 7.0, 30°C) [Klebsiella sp.]; 0.068 mM for 4-nitrophenyl caprylate (pH 7.0, 30°C) [Klebsiella sp.]; 0.092 mM for 4-nitrophenyl butyrate (pH 7.0, 30°C) [Klebsiella sp.]; 0.092 mM for 4-nitrophenyl butanoate (pH 7.0, 30°C) [Klebsiella sp.]; 0.139 mM for 4-nitrophenyl propionate (pH 7.0, 30°C) [Klebsiella sp.]; 0.139 mM for 4-nitrophenyl propanoate (pH 7.0, 30°C) [Klebsiella sp.]; 0.261 mM for 4-nitrophenyl acetate (pH 7.0, 30°C) [Klebsiella sp.]; 0.261 mM for p-nitrophenyl acetate (pH 7.0, 30°C) [Klebsiella sp.]; 0.339 mM for 4-nitrophenyl laurate (pH 7.0, 30°C) [Klebsiella sp.]; 0.339 mM for 4-nitrophenyl dodecanoate (pH 7.0, 30°C) [Klebsiella sp.]
kcat: 0.016 s-1 for deltamethrin (pH 7.0, 30°C) [Klebsiella sp.]; 0.07 s-1 for malathion (pH 7.0, 30°C) [Klebsiella sp.]; 0.103 s-1 for fenvalerate (pH 7.0, 30°C) [Klebsiella sp.]; 0.288 s-1 for cypermethrin (pH 7.0, 30°C) [Klebsiella sp.]; 1.05 s-1 for cis-permethrin (pH 7.0, 30°C) [Klebsiella sp.]; 1.14 s-1 for trans-permethrin (pH 7.0, 30°C) [Klebsiella sp.]; 59 s-1 for 4-nitrophenyl laurate (pH 7.0, 30°C) [Klebsiella sp.]; 59 s-1 for 4-nitrophenyl dodecanoate (pH 7.0, 30°C) [Klebsiella sp.]; 81 s-1 for 4-nitrophenyl acetate (pH 7.0, 30°C) [Klebsiella sp.]; 81 s-1 for p-nitrophenyl acetate (pH 7.0, 30°C) [Klebsiella sp.]; 238 s-1 for 4-nitrophenyl propionate (pH 7.0, 30°C) [Klebsiella sp.]; 238 s-1 for 4-nitrophenyl propanoate (pH 7.0, 30°C) [Klebsiella sp.]; 314 s-1 for 4-nitrophenyl butyrate (pH 7.0, 30°C) [Klebsiella sp.]; 314 s-1 for 4-nitrophenyl butanoate (pH 7.0, 30°C) [Klebsiella sp.]; 360 s-1 for 4-nitrophenyl octanoate (pH 7.0, 30°C) [Klebsiella sp.]; 360 s-1 for 4-nitrophenyl caprylate (pH 7.0, 30°C) [Klebsiella sp.]; 507 s-1 for 4-nitrophenyl hexanoate (pH 7.0, 30°C) [Klebsiella sp.]; 507 s-1 for 4-nitrophenyl caproate (pH 7.0, 30°C) [Klebsiella sp.]
kcat/KM: 170 mM-1 s-1 for 4-nitrophenyl dodecanoate (pH 7.0, 30°C) [Klebsiella sp.]; 310 mM-1 s-1 for 4-nitrophenyl acetate (pH 7.0, 30°C) [Klebsiella sp.]; 1710 mM-1 s-1 for 4-nitrophenyl propanoate (pH 7.0, 30°C) [Klebsiella sp.]; 3410 mM-1 s-1 for 4-nitrophenyl butanoate (pH 7.0, 30°C) [Klebsiella sp.]; 5300 mM-1 s-1 for 4-nitrophenyl octanoate (pH 7.0, 30°C) [Klebsiella sp.]; 13700 mM-1 s-1 for 4-nitrophenyl hexanoate (pH 7.0, 30°C) [Klebsiella sp.]
Specific activity: 0.53 µmol/min/mg (substrate p-nitrophenyl deltamethrin, pH 7.0, 30°C) [Klebsiella sp.]; 2.4 µmol/min/mg (substrate p-nitrophenyl malathion, pH 7.0, 30°C) [Klebsiella sp.]; 3.5 µmol/min/mg (substrate p-nitrophenyl fenvalerate, pH 7.0, 30°C) [Klebsiella sp.]; 9.8 µmol/min/mg (substrate p-nitrophenyl cypermethrin, pH 7.0, 30°C) [Klebsiella sp.]; 35.6 µmol/min/mg (substrate p-nitrophenyl cis-permethrin, pH 7.0, 30°C) [Klebsiella sp.]; 38.8 µmol/min/mg (substrate p-nitrophenyl trans-permethrin, pH 7.0, 30°C) [Klebsiella sp.]; 67 µmol/min/mg (substrate p-nitrophenyl laurate, pH 7.0, 30°C) [Klebsiella sp.]; 91 µmol/min/mg (substrate p-nitrophenyl acetate, pH 7.0, 30°C) [Klebsiella sp.]; 246.6 µmol/min/mg (substrate: 4-nitrophenyl acetate, pH 7.0, 30°C) [Klebsiella sp.]; 269 µmol/min/mg (substrate p-nitrophenyl propionate, pH 7.0, 30°C) [Klebsiella sp.]; 355 µmol/min/mg (substrate p-nitrophenyl butyrate, pH 7.0, 30°C) [Klebsiella sp.]; 407 µmol/min/mg (substrate p-nitrophenyl caprylate, pH 7.0, 30°C) [Klebsiella sp.]; 573 µmol/min/mg (substrate p-nitrophenyl caproate, pH 7.0, 30°C) [Klebsiella sp.]
Subunits: monomer (1 * 73000, SDS-PAGE) [Klebsiella sp.]; monomer (1 * 73000, SDS-PAGE, 1 * 73500, calculated) [Klebsiella sp.]
Molecular weight: 72000 Da (gel filtration) [Klebsiella sp.]; 73000 Da (gel filtration) [Klebsiella sp.]; 73500 Da (1 * 73000, SDS-PAGE, 1 * 73500, calculated) [Klebsiella sp.]
pH optimum: 7 (substrate: 4-nitrophenyl acetate) [Klebsiella sp.]
Temperature optimum: 40 °C (substrate: 4-nitrophenyl acetate) [Klebsiella sp.]
pI: 8.6 (isoelectric focusing, pH-range: 3.5-10.0) [Klebsiella sp.]
pH stability: 5.5-9 (2 h, 30°C, stable) [Klebsiella sp.]
Thermal stability: 45 °C (1 h, pH 7.0, stable up to) [Klebsiella sp.]; 50 °C (1 h, pH 7.0, 46% loss of activity) [Klebsiella sp.]; 65 °C (1 h, pH 7.0, complete inactivation) [Klebsiella sp.]
Cloning: expression in Escherichia coli [Klebsiella sp.]
Names used: EstP [Klebsiella sp.]

Maruyama, K.; Akita, K.; Naitou, C.; Yoshida, M.; Kitamura, T. Purification and characterization of an esterase hydrolyzing monoalkyl phthalates from Micrococcus sp. YGJ1 (2005), J. Biochem., 137, 27-32.
Organisms: Micrococcus sp., Micrococcus sp. YGJ1
Protein: isoforms E1 and E2 [Micrococcus sp., Micrococcus sp. YGJ1]
Substrates and products: butyl benzoate + H2O -> benzoate + butanol (at 5-6% of the rate of monobutyl phthalate) [Micrococcus sp., Micrococcus sp. YGJ1]; monobutyl phthalate + H2O -> phthalate + butanol [Micrococcus sp., Micrococcus sp. YGJ1]; monopentyl phthalate + H2O -> phthalate + pentanol (at 50% of the rate of monobutyl phthalate) [Micrococcus sp., Micrococcus sp. YGJ1]; monopropyl phthalate + H2O -> phthalate + propanol (at 12-19% of the rate of monobutyl phthalate) [Micrococcus sp., Micrococcus sp. YGJ1]; no substrate: 1-naphthyl acetate [Micrococcus sp., Micrococcus sp. YGJ1]
Inhibitors (-): CuSO4 (1 mM, 23% residual activity, isoform E1, 10% residual activity, isoform E2) [Micrococcus sp.]; diethyldicarbonate (1 mM, 1.6% residual activity, isoform E1, 2.4% residual activity, isoform E2) [Micrococcus sp.]; ethanol (inhibitory above 10% v/V) [Micrococcus sp.]; HgCl2 (complete inhibition) [Micrococcus sp.]; not inhibitory: EDTA, 2,2-dipyridyl, 1,10-phenanthroline, 8-hydroxyquinoline, Tiron, at 1 mM each [Micrococcus sp.]; p-chloromercuribenzoate (complete inhibition) [Micrococcus sp.]; phenylmethylsulfonyl fluoride (1 mM, 79% residual activity, isoform E1, 70% residual activity, isoform E2) [Micrococcus sp.]
KM: 1.39 mM for monopentyl phthalate (isoform E1, pH 7.5, 30°C) [Micrococcus sp.]; 1.67 mM for monobutyl phthalate (isoform E1, pH 7.5, 30°C) [Micrococcus sp.]; 2.63 mM for monopentyl phthalate (isoform E2, pH 7.5, 30°C) [Micrococcus sp.]; 2.7 mM for monobutyl phthalate (isoform E2, pH 7.5, 30°C) [Micrococcus sp.]; 5.88 mM for monopropyl phthalate (isoform E1, pH 7.5, 30°C) [Micrococcus sp.]; 6.25 mM for monopropyl phthalate (isoform E2, pH 7.5, 30°C) [Micrococcus sp.]
Subunits: dimer (2 * 27000, SDS-PAGE, both E1 and E2) [Micrococcus sp.]; N-terminal amino acid sequence is identical for E1 and E2 [Micrococcus sp.]
Molecular weight: 27000 Da (2 * 27000, SDS-PAGE, both E1 and E2) [Micrococcus sp.]; 60000 Da (gel filtration, both E1 and E2) [Micrococcus sp.]
pH optimum: 7.5 (both E1 and E2) [Micrococcus sp.]
pH range: 6.5-7.8 (50% of maximum activity within this range, both E1 and E2) [Micrococcus sp.]
Temperature optimum: 40 °C (both E1 and E2) [Micrococcus sp.]
Temperature range: 27-55 °C (50% of maximum activity within this range, both E1 and E2) [Micrococcus sp.]
Stability: in absence of 2-mercaptoethanol, purified enzymes are rapidly inactivated at 25°C [Micrococcus sp.]; unstable in crude extract, 10% v/v ethylene glycol and 10 mM 2-mercaptoethanol or 1 mM dithiothreitol stabilize [Micrococcus sp.]
Names used: MAP esterase [Micrococcus sp.]

Stok, J.E.; Huang, H.; Jones, P.D.; Wheelock, C.E.; Morisseau, C.; Hammock, B.D. Identification, expression, and purification of a pyrethroid-hydrolyzing carboxylesterase from mouse liver microsomes (2004), J. Biol. Chem., 279, 29863-29869.
Organisms: Mus musculus
Protein: Ces2e (Q8BK48) (expressed in baculoviral system; Ces2e (Q8BK48): expressed in baculoviral system)
Substrates and products: (2R)-fenvalerate + H2O -> ?; (2S)-fenvalerate + H2O -> ?; (alphaR)(2R)-fenvalerate + H2O -> ?; (alphaR)(2S)-fenvalerate + H2O -> ?; (alphaS)(2R)-fenvalerate + H2O -> ?; 4-nitrophenyl acetate + H2O -> 4-nitrophenol + acetate; alpha-cypermethrin + H2O -> ?; cis-cypermethrin + H2O -> ?; cis-permethrin + H2O -> ?; cyano(6-methoxy-2-naphthyl)methyl 3-(2,2-dichlorovinyl)-2,2-dimethylcyclopropanecarboxylate + H2O -> hydroxy(6-methoxy-2-naphthyl)acetonitrile + 3-(2,2-dichlorovinyl)-2,2-dimethylcyclopropanecarboxylic acid; cyano(6-methoxy-2-naphthyl)methyl butanoate + H2O -> hydroxy(6-methoxy-2-naphthyl)acetonitrile + butanoate; cyano(6-methoxynaphthalen-2-yl)methyl (2S)-2-(4-chlorophenyl)-3-methylbutanoic acid + H2O -> (2R)-2-(4-chlorophenyl)-3-methylbutanoic acid + hydroxy(6-methoxy-2-naphthyl)acetonitrile; cypermethrin + H2O -> ?; epsilon-cypermethrin + H2O -> ?; permethrin + H2O -> ?; trans-cypermethrin + H2O -> ?; trans-permethrin + H2O -> ?
kcat: 0.067 s-1 for cyano(6-methoxynaphthalen-2-yl)methyl (2S)-2-(4-chlorophenyl)-3-methylbutanoic acid (pH 8.0, 30°C); 0.099 s-1 for cyano(6-methoxy-2-naphthyl)methyl butanoate (pH 8.0, 30°C); 0.11 s-1 for cyano(6-methoxy-2-naphthyl)methyl 3-(2,2-dichlorovinyl)-2,2-dimethylcyclopropanecarboxylate (pH 8.0, 30°C); 0.12 s-1 for cypermethrin (pH 8.0, 30°C); 94 s-1 for 4-nitrophenyl acetate (pH 8.0, 30°C)
Specific activity: 0.00094 µmol/min/mg (substrate (2S)-fenvalerate, pH 8.0, 30°C); 0.0014 µmol/min/mg (substrate (alphaR)(2S)-fenvalerate, pH 8.0, 30°C); 0.0072 µmol/min/mg (substrate (alphaS)(2R)-fenvalerate, pH 8.0, 30°C); 0.02 µmol/min/mg (substrate cyano(6-methoxynaphthalen-2-yl)methyl (2S)-2-(4-chlorophenyl)-3-methylbutanoic acid, pH 8.0, 30°C); 0.027 µmol/min/mg (substrate cis-permethrin, pH 8.0, 30°C); 0.029 µmol/min/mg (substrate (2R)-fenvalerate, pH 8.0, 30°C); 0.029 µmol/min/mg (substrate cyano(6-methoxy-2-naphthyl)methyl butanoate, pH 8.0, 30°C); 0.045 µmol/min/mg (substrate alpha-cypermethrin, pH 8.0, 30°C); 0.06 µmol/min/mg (substrate cis-cypermethrin, pH 8.0, 30°C); 0.061 µmol/min/mg (substrate cyano(6-methoxy-2-naphthyl)methyl 3-(2,2-dichlorovinyl)-2,2-dimethylcyclopropanecarboxylate, pH 8.0, 30°C); 0.075 µmol/min/mg (substrate (alphaR)(2R)-fenvalerate, pH 8.0, 30°C); 0.095 µmol/min/mg (substrate epsilon-cypermethrin, pH 8.0, 30°C); 0.239 µmol/min/mg (substrate permethrin, pH 8.0, 30°C); 0.246 µmol/min/mg (substrate trans-cypermethrin, pH 8.0, 30°C); 0.597 µmol/min/mg (substrate trans-permethrin, pH 8.0, 30°C); 17 µmol/min/mg (substrate 4-nitrophenyl acetate, pH 8.0, 30°C)
Localisation: microsome
Source tissue: liver